iEC1349_Crooks: Glutamate metabolism
Organism: Escherichia coli ATCC 8739
6 reactions and 11 genes.
The model file names no subsystems; reactions are grouped by the subsystem or pathway that their identifiers have in BiGG, VMH, KEGG or MetaCyc, so a group may be only a fragment of its pathway.

1. Glutaminase, EC 6.3.5.2, 4.3.3.6, 6.3.5.5, 1.4.7.1, 6.3.5.4, 3.5.1.2, 6.3.4.2, 1.4.1.13, 3.5.1.38
   L-Glutamine + H2O -> L-Glutamate + Ammonium  (periplasm)
   Genes: ECOLC_RS04030

2. Glutamine synthetase, EC 6.3.1.2
   ATP + L-Glutamate + Ammonium -> ADP + L-Glutamine + H+ + Phosphate  (cytosol)
   Genes: ECOLC_RS22340 or ECOLC_RS12465

3. Glutaminase, EC 6.3.5.2, 4.3.3.6, 6.3.5.5, 1.4.7.1, 6.3.5.4, 3.5.1.2, 6.3.4.2, 1.4.1.13, 3.5.1.38
   L-Glutamine + H2O -> L-Glutamate + Ammonium  (cytosol)
   Genes: pabB or ECOLC_RS16840 or ECOLC_RS11440

4. Glutamate Decarboxylase, EC 4.1.1.15
   L-Glutamate + H+ -> 4-Aminobutanoate + CO2  (cytosol)
   Genes: ECOLC_RS01050 or ECOLC_RS11595

5. Glutamate dehydrogenase (NADP), EC 1.4.1.13, 1.4.1.3, 1.4.1.4
   L-Glutamate + H2O + NADP+ <-> 2-Oxoglutarate + H+ + NADPH + Ammonium  (cytosol)
   Genes: ECOLC_RS10065

6. Glutamate synthase (NADPH), EC 1.4.1.13
   2-Oxoglutarate + L-Glutamine + H+ + NADPH -> 2 L-Glutamate + NADP+  (cytosol)
   Genes: ECOLC_RS02600 and ECOLC_RS02595

Genes: ECOLC_RS04030, ECOLC_RS22340, ECOLC_RS12465, ECOLC_RS01050, ECOLC_RS11595, ECOLC_RS10065, pabB, ECOLC_RS16840, ECOLC_RS11440, ECOLC_RS02600, ECOLC_RS02595